# beat-Vb
Organism: Drosophila melanogaster

Ligands in cell-cell communication lists:
- side-VI: listed by FlyPhoneDB2; high rank; annotation